Ortholog: tubulin polyglutamylase TTLL2
KEGG ortholog K16600
Symbol: TTLL2
EC: 6.3.2.-

Functional classification
- KEGG Orthology (KO) > Brite Hierarchies > Protein families: signaling and cellular processes > Cytoskeleton proteins
- Cytoskeleton proteins > Eukaryotic cytoskeleton proteins > Microtubules > Tubulin-binding proteins > Tubulin modification proteins > Tubulin polyglutamylases

Genes in model organisms
- Homo sapiens (human): TTLL2
- Mus musculus (house mouse): Ttll2
- Rattus norvegicus (rat): Ttll2
- Danio rerio (zebrafish): ttll2

Cross-references
- GO: 0070740

References
- van Dijk J et al. A targeted multienzyme mechanism for selective microtubule polyglutamylation. Mol Cell 26:437-48 (2007) PMID:17499049
